C1c-C2b:O1a-*:C1c+C6a-C2c+C6a; C1c-C2c:*-*:C1a+C1c+C5a-C1a+C2b+C5a
KEGG reaction class RC01984 (atom-type changes at the reaction centre, the different atoms and the matched atoms)

[Substrate-product pairs]
* L-erythro-3-Methylmalyl-CoA / 2-Methylfumaryl-CoA

[Reactions]
* L-erythro-3-Methylmalyl-CoA <=> 2-Methylfumaryl-CoA + H2O (R05076)

[Pathways]
* Glyoxylate and dicarboxylate metabolism (rn00630)
* C5-Branched dibasic acid metabolism (rn00660)
* Other carbon fixation pathways (rn00720)
* Metabolic pathways (rn01100)
* Microbial metabolism in diverse environments (rn01120)
* Carbon metabolism (rn01200)

[Orthologs]
* 2-methylfumaryl-CoA hydratase [EC:4.2.1.148] (K14449)
